Pathway figure: A working model for redox signaling in light-regulated translation
Paper: Translation of Chloroplast psbA mRNA Is Modulated in the Light by Counteracting Oxidizing and Reducing Activities. Tova Trebitsh, et al. Mol Cell Biol. 2000 Feb;20(4):1116-1123. PMC85229, F8

Caption: A working model for redox signaling in light-regulated translation. The redox state of the regulatory VDS of RB60 controls the RNA-binding capacity of psbA 5′PC, which binds the RNA through the RB47 protein. Oxidation of the regulatory VDS inactivates and reduction activates binding of the PC to the 5′UTR of psbA mRNA and consequently psbA mRNA translation. Light regulates translation via a prerequisite (priming) redox-independent pathway and a redox-dependent pathway. The priming pathway probably involves dephosphorylation and specific oxidation of the pool of RB60 (either by autooxidation or by an RB60-specific oxidizing factor), rendering RB60 receptive to the reductive signal transduced by the redox-dependent pathway. In the redox-dependent pathway, light energy is captured by the thylakoid-associated photosynthetic complexes to produce reducing potential. Photosynthetic reducing equivalents are transduced by ferredoxin (Fd), ferredoxin-thioredoxin reductase (FTR), and thioredoxin (Trx) to reduce the regulatory VDS of RB60. Hence, in the light, a counterbalanced action of reducing and oxidizing activities modulates the redox state of the pool of RB60 and consequently the translation of psbA mRNA, in parallel with fluctuating light intensities. Transfer to the dark activates phosphorylation and inactivates the oxidation of RB60, resulting in an inactive form of psbA 5′PC that is not redox responsive. The encircled P denotes an inorganic phosphate.
